Synthesis and degradation of ketone bodies in an unnamed organism
Subsystem of iRhto1108C (BioModels MODEL2408140001), a genome-scale metabolic model of an unnamed organism. It holds 6 reactions and 7 genes.
The model assigns no subsystems; reactions are grouped by the KEGG pathway of their KEGG reaction, so a group may be only a fragment of its pathway.

1. acetyl-CoA C-acetyltransferase, EC 2.3.1.9
   2 acetyl-CoA -> acetoacetyl-CoA + coenzyme A  (cytoplasm)
   Genes: ERG10
   KEGG R00238

2. hydroxymethylglutaryl CoA synthase, EC 2.3.3.10
   acetoacetyl-CoA + acetyl-CoA + H2O -> coenzyme A + H+ + 3-hydroxy-3-methylglutaryl-CoA  (cytoplasm)
   Genes: ERG13
   KEGG R01978

3. acetyl-CoA C-acyltransferase (acetyl-CoA), EC 2.3.1.9
   acetoacetyl-CoA + coenzyme A -> 2 acetyl-CoA  (peroxisome)
   Genes: POT1 or POTx2_rt or POTx3_rt
   KEGG R00238

4. 3-oxoacid CoA-transferase (Succinyl-CoA: acetoacetate), EC 2.8.3.5
   Acetoacetate + succinyl-CoA -> acetoacetyl-CoA + succinate  (mitochondrion)
   Genes: rt4722
   KEGG R00410

5. hydroxymethylglutaryl CoA synthase, EC 2.3.3.10
   acetoacetyl-CoA + acetyl-CoA + H2O -> coenzyme A + H+ + 3-hydroxy-3-methylglutaryl-CoA  (mitochondrion)
   Genes: ERG13
   KEGG R01978
   Note: YML126C was localized to both cytosol and mitochondria in yeast76 model. This is shut down to prevent acetyl-CoA transport via HMGCOAS_m and HMGCOA system. This will redirect the flux toward ACITL for cytosolic acetyl-CoA production. Closed in the default model.

6. (R)-3-hydroxybutanoate dehydrogenase, EC 1.1.1.30
   (R)-3-hydroxybutanoate + NAD <-> Acetoacetate + H+ + NADH  (cytoplasm)
   Genes: rt4427
   KEGG R01361

Genes: ERG10, ERG13, POT1, POTx2_rt, POTx3_rt, rt4722, rt4427